LY 341495
Saimiri sciureus, Comparative Toxicogenomics Database, MeSH C114624

Interactions in context:
- LY 341495 binds to and results in decreased activity of GRM2 protein (PMID 16675638)
- LY 341495 binds to and results in decreased activity of GRM3 protein (PMID 16675638)
